Organism: Clostridium pasteurianum

Sub-pathway: L-valine from pyruvate
Step 3 of 4: Dihydroxy-acid dehydratase, gene ilvD, UniProt P31959, EC 4.2.1.9
  (2R)-2,3-dihydroxy-3-methylbutanoate => 3-methyl-2-oxobutanoate + H2O [RHEA:24809]
  (2R,3R)-2,3-dihydroxy-3-methylpentanoate => (S)-3-methyl-2-oxopentanoate + H2O [RHEA:27694]
  Cofactors: [2Fe-2S] cluster, Mg(2+)
  Function: Functions in the biosynthesis of branched-chain amino acids. Catalyzes the dehydration of (2R,3R)-2,3-dihydroxy-3-methylpentanoate (2,3-dihydroxy-3-methylvalerate) into 2-oxo-3-methylpentanoate (2-oxo-3-methylvalerate) and of (2R)-2,3-dihydroxy-3-methylbutanoate (2,3-dihydroxyisovalerate) into 2-oxo-3-methylbutanoate (2-oxoisovalerate), the penultimate precursor to L-isoleucine and L-valine, respectively. Is specific for the (R) isomer of 2,3-dihydroxy-3-methylbutanoate, with no catalytic activity against the (S) isomer.
  Evidence for the pathway: by similarity

Pathway: L-valine biosynthesis (amino-acid biosynthesis) in Clostridium pasteurianum.
